Pathway figure: Glucosinolate biosynthesis pathway in Brassicaceae plants
Paper: Glucosinolate biosynthesis: role of MAM synthase and its perspectives. Bidyadhar Das. Biosci Rep. 2021 Oct 29;41(10):BSR20211634. PMC8490860, F1

Caption: (A) Typical structure of glucosinolate []. (B) Excerpts from Petersen et al. [] showing a schematic view of the role of MAM in the chain elongation in glucosinolate biosynthesis pathway. The first step is a deamination reaction catalysed by a branched-chain aminotransferase, followed by a three-step cycle reaction catalysed by three enzymes, MAM, isopropyl malate isomerase and isopropyl malate dehydrogenase.
